Pathway: thiamine diphosphate biosynthesis
Organism: Ligilactobacillus salivarius (strain UCC118) (Lactobacillus salivarius)

Class: Cofactor biosynthesis

Member: Probable tRNA sulfurtransferase, gene thiI (LSL_1073), UniProt Q1WT71, EC 2.8.1.4
  [ThiI sulfur-carrier protein]-S-sulfanyl-L-cysteine + a uridine in tRNA + 2 reduced [2Fe-2S]-[ferredoxin] + ATP + H(+) = [ThiI sulfur-carrier protein]-L-cysteine + a 4-thiouridine in tRNA + 2 oxidized [2Fe-2S]-[ferredoxin] + AMP + diphosphate [RHEA:24176]
  [ThiS sulfur-carrier protein]-C-terminal Gly-Gly-AMP + S-sulfanyl-L-cysteinyl-[cysteine desulfurase] + AH2 = [ThiS sulfur-carrier protein]-C-terminal-Gly-aminoethanethioate + L-cysteinyl-[cysteine desulfurase] + A + AMP + 2 H(+) [RHEA:43340]
  Location: Cytoplasm
  Function: Catalyzes the ATP-dependent transfer of a sulfur to tRNA to produce 4-thiouridine in position 8 of tRNAs, which functions as a near-UV photosensor. Also catalyzes the transfer of sulfur to the sulfur carrier protein ThiS, forming ThiS-thiocarboxylate. This is a step in the synthesis of thiazole, in the thiamine biosynthesis pathway. The sulfur is donated as persulfide by IscS.
  Evidence for the pathway: by sequence model
